Pathway figure: Plasticity of pancreatic cancer stem cells: implications in therapeutic resistance
Paper: The plasticity of pancreatic cancer stem cells: implications in therapeutic resistance. Kalyani Patil, et al. Cancer Metastasis Rev. 2021;40(3):691-720. PMC8556195, F1
Candidate Homo sapiens genes, from OCR of the figure and alias matching: SMO, SUFU, NANOG, SOX2, CD44, CTNNB1, LRP6, LRP5, GSK3B, APC, JAG2, JAG1, MYC
Candidate Mus musculus genes, from OCR of the figure and alias matching: Smo, Sufu, Nanog, Sox2, Cd44, Ctnnb1, Lrp6, Lrp5, Apc, Jag2, Jag1, Notch4, Notch2, Notch1, Notch3, Csl, Myc

Caption: Key signaling pathways regulating CSC state in pancreatic cancer. Amongst an array of signaling pathways aberrantly activated in PCSCs, Notch, Wnt, and Hedgehog pathways are crucial for the maintenance of self-renewal, tumor development, invasion, metastasis, and therapy-resistance. In the canonical Hedgehog pathway, binding of the exogenous Hh ligand to its cognate receptor Ptch removes the inhibitory influence of Ptch on Smo, thereby activating Smo and the downstream Gli proteins, which upon nuclear translocation induces target (stemness) gene expression. The canonical Wnt signaling pathway is activated upon binding of the Wnt ligand to the seven-transmembrane receptor Frizzled and the single-membrane-spanning LRP5/6. Frizzled then recruits the intracellular protein Dishevelled leading to the decomposition of the multiprotein β-catenin destruction complex that includes serine/threonine kinases GSK3 and CK1 and tumor suppressors Axin and APC. This results in the accumulation of the active unphosphorylated β-catenin followed by its translocation to the nucleus where it regulates the target gene transcription. The Notch pathway is induced when a delta-like or Jagged ligand binds to the extracellular domain of the Notch transmembrane receptor. This binding causes the proteolytic cleavage of an intracellular fragment NICD which, upon release, localizes to the nucleus and functions to regulate transcription of Notch target genes by interacting with CSL and coregulators. CSL CBF1/Suppressor of Hairless/LAG-1, NICD Notch intracellular domain, LRP5/6 Low-density lipoprotein receptor related protein 5/6, APC Adenomatous polyposis coli, TCF/LEF T-cell factor/lymphoid enhancer factor, CK1 Casein kinase 1, SUFU suppressor of fused protein, and MAM Mastermind
